Methyl-accepting chemotaxis protein II (tar, b1886, UniProt P07017)

Organism: Escherichia coli K-12 MG1655
General function: chemotaxis
Specific function: Receptor for the attractant L-aspartate and related amino and dicarboxylic acids. Tar also mediates taxis to the attractant maltose via an interaction with the periplasmic maltose binding protein. Tar mediates taxis away from the repellents cobalt and nickel.Chemotactic-signal transducers respond to changes in the concentration of attractants and repellents in the environment, transduce a signal from the outside to the inside of the cell, and facilitate sensory adaptation through the variation of the level of methylation. Attractants increase the level of methylation while repellents decrease the level of methylation, the methyl groups are added by the methyltransferase CheR and removed by the methylesterase CheB.

Gene Ontology
Function: chemotaxis; integral component of plasma membrane; protein histidine kinase binding; signal transducer activity; transmembrane signaling receptor activity